Organism: Homo sapiens

Steps in order:

1. L-threonine + NAD+ → 2-amino-3-oxobutanoate + NADH + 2 H+
Inputs: thr + NAD+
Outputs: 2-amino-3-oxobutanoate + NADH + 2 H+
Location: cytosol
EC 1.1.1.103
Followed by: step 2

2. 2-amino-3-oxobutanoate + coenzyme A + H+ → glycine + acetyl-CoA
Inputs: 2-amino-3-oxobutanoate + coenzyme A + H+
Outputs: gly + acetyl-CoA
Location: cytosol
Catalysed by: 2-amino-3-ketobutyrate coenzyme A ligase, mitochondrial (GCAT) [mitochondrion] (EC 2.3.1.29)
Where:
  gly = glycine

Genes (1): GCAT

Pathway: threonine degradation II
HumanCyc (Pathway Commons 12) THREONINE-DEG2-PWY

General Background thr is an indispensable amino acid. It is degraded by a complex network of pathways and regulatory signals. Two of the major routes for the degradation of L-threonine are known to occur both in mammals and in microorganisms. In the first route threonine is catabolized to ammonia and 2-oxobutanoate, which is rapidly and irreversibly converted to propionyl-coa and formate. In the second route threonine is catabolized to form 2-amino-3-oxobutanoate, which is cleaved, forming glycine and acetyl-CoA (see threonine degradation II). About This Pathway The threoine dehydrogenase-based pathway is the primary route of L-threonine degradation in both prokaryotes and eukaryotes. Threoine dehydrogenase catalyzes the oxidation of threonine by NAD+ to 2-amino-3-oxobutanoate. The later is converted into glycine and acetyl-CoA. The pathway has been described in mammals (PMID 728468). Threonine dehydrogenase has been purified from chicken liver mitochondria (PMID 7028754), goat liver mitochondria (PMID 3888978), and porcine liver mitochondria (PMID 7827500).
Evidence (PubMed): 728468